Possible Homo sapiens genes, matched automatically to the figure's text: CD14, IRF6, NFKB1, IL1B, NFKB2, REL, RELB, LY96, IL1A, TNF, TLR4, RELA

Caption: TLR4 receptors are responsible for the recognition of bacterial lipopolysaccharide (LPS) monomers and partially oxidized LDL (oLDL) on innate immune cells. LPS monomers and oLDL bind to sites on the protein, CD14. CD14 promotes the binding of these ligands to the TLR4-MD-2 complex, which signals the activation of the nuclear factor kappa B (NF-κB) pathway. NF-κB products enter the nucleus and result in transcription followed by the production of cytokines and the activation of multiple inflammatory pathways. This figure was adapted from DeFranco et al. .
Paper: Polymorphisms of an Innate Immune Gene, Toll-Like Receptor 4, and Aggressive Prostate Cancer Risk: A Systematic Review and Meta-Analysis. Pei-Hsuan Weng, et al. PLoS One. 2014;9(10):e110569. PMC4215920, F4
Pathway figure: Polymorphisms of an Innate Immune Gene, Toll-Like Receptor 4, and Aggressive Prostate Cancer Risk: A Systematic Review and Meta-Analysis
